Organism: Staphylococcus aureus (strain MRSA252)

Sub-pathway: chorismate from D-erythrose 4-phosphate and phosphoenolpyruvate
Step 2 of 7: 3-dehydroquinate synthase, gene aroB (SAR1476), UniProt Q6GGU4, EC 4.2.3.4
  7-phospho-2-dehydro-3-deoxy-D-arabino-heptonate = 3-dehydroquinate + phosphate [RHEA:21968]
  Cofactors: NAD(+), Co(2+), Zn(2+)
  Location: Cytoplasm
  Evidence for the pathway: by sequence model
Step 3 of 7: 3-dehydroquinate dehydratase, gene aroD (SAR0860), UniProt Q6GII7, EC 4.2.1.10
  3-dehydroquinate = 3-dehydroshikimate + H2O [RHEA:21096]
  Evidence for the pathway: by sequence model
Step 4 of 7: Shikimate dehydrogenase (NADP(+)), gene aroE (SAR1673), UniProt Q6GGA5, EC 1.1.1.25
  shikimate + NADP(+) = 3-dehydroshikimate + NADPH + H(+) [RHEA:17737]
  Evidence for the pathway: by sequence model
Step 5 of 7: Shikimate kinase, gene aroK (SAR1615), UniProt Q6GGG1, EC 2.7.1.71
  shikimate + ATP = 3-phosphoshikimate + ADP + H(+) [RHEA:13121]
  Cofactors: Mg(2+)
  Location: Cytoplasm
  Function: Catalyzes the specific phosphorylation of the 3-hydroxyl group of shikimic acid using ATP as a cosubstrate.
  Evidence for the pathway: by sequence model
Step 6 of 7: 3-phosphoshikimate 1-carboxyvinyltransferase, gene aroA (SAR1475), UniProt Q6GGU5, EC 2.5.1.19
  3-phosphoshikimate + phosphoenolpyruvate => 5-O-(1-carboxyvinyl)-3-phosphoshikimate + phosphate [RHEA:21256]
  Location: Cytoplasm
  Evidence for the pathway: by sequence model
Step 7 of 7: Chorismate synthase, gene aroC (SAR1477), UniProt Q6GGU3, EC 4.2.3.5
  5-O-(1-carboxyvinyl)-3-phosphoshikimate = chorismate + phosphate [RHEA:21020]
  Cofactors: FMNH2
  Evidence for the pathway: by sequence model

Pathway: chorismate biosynthesis (metabolic intermediate biosynthesis) in Staphylococcus aureus (strain MRSA252).
